Pathway illustrating flow of radiolabel into AHL from methionine, via S-adenosylmethionine (SAM)
“Hot stuff”: the many uses of a radiolabel assay in detecting acyl-homoserine lactone quorum sensing signals. Amy L. Schaefer, et al. Methods Mol Biol. ;1673:35-47. PMC5805386, F2

Pathway illustrating flow of radiolabel into AHL from methionine, via S-adenosylmethionine (SAM). The radiolabeled carbon is indicated by asterisk. Bacteria convert some labeled methionine to SAM via the enzymatic action of MetK, a SAM synthetase. A portion of the 14C-SAM is used by a LuxI-type AHL synthase as substrate for AHL synthesis. The acyl-thioester carrier is either acyl carrier protein or coenzyme A, depending upon the LuxI enzyme. MTA is the co-product 5′-methylthioadenosine.
